Organism: Homo sapiens
Source: CellPhoneDB, functional category of intercellular communication

Members (244):
ABCA1, AGRN, ALCAM, AMN, ANXA1, APLP2, APP, B2M, BAG6, BCR, BOC, BSG, BST2, BTC, CADM1, CADM3, CADM4, CATSPER1, CATSPER2, CATSPER3, CATSPER4, CATSPERD, CD177, CD1B, CD1D, CD200, CD24, CD248, CD276, CD28, CD320, CD34, CD40LG, CD48, CD52, CD58, CD6, CD72, CD99, CDH1, CDH2, CDH3, CDH5, CDH6, CDH7, CDON, CEACAM1, CEACAM5, CEACAM6, CEACAM8
CFC1, CHL1, CLSTN1, CLSTN2, CLSTN3, CNTN1, COL13A1, CRIPTO, CRTAM, CSF1, CSPG4, CTLA4, CX3CL1, DAGLA, DAGLB, DHH, DIO3, DLK1, DLL1, DLL3, DLL4, DPEP1, DSC1, DSC2, DSC3, DSCAM, DSG1, DSG2, EFNA1, EFNA2, EFNA3, EFNA4, EFNA5, EFNB1, ENTPD1, EREG, ESAM, EZR, FASLG, FLRT1, FLRT2, FLRT3, FLT3LG, GAD2, GAS1, GDF5, GGT1, GJA1, GJA3, GJA5
GJC1, GLG1, GP1BA, GP1BB, GPC3, HCST, HEBP1, HFE, HHIP, HLA-E, HLA-F, ICAM2, ICAM3, ICAM4, ICOSLG, IHH, JAG1, JAG2, JAM2, JAM3, KITLG, KL, KLB, L1CAM, LAG3, LCK, LRFN4, LRFN5, LRRC4B, LRRC4C, LRRTM1, LRRTM2, LRRTM3, LRRTM4, LTB, MADCAM1, MCAM, MICA, MICB, MPZL1, NCR3LG1, NECTIN3, NLGN1, NLGN2, NLGN3, NLGN4X, NLGN4Y, NRCAM, NRG2, NRG3
NRG4, NRXN1, NRXN2, NRXN3, NSMF, NT5E, P4HB, PDGFC, PLA2G2A, PLXNA1, PLXNA2, PODXL, PODXL2, PTPRC, PTPRZ1, RAET1E, RAET1G, RAET1L, RET, SDC1, SDC2, SELE, SELL, SELP, SEMA4A, SEMA4G, SEMA5A, SEMA6A, SEMA6D, SEMA7A, SHH, SIGIRR, SIGLEC1, SIGLEC10, SIGLEC15, SIRPG, SLC10A4, SLC16A1, SLC17A6, SLC17A7, SLC17A8, SLC1A1, SLC1A2, SLC1A3, SLC1A6, SLC1A7, SLC29A1, SLC29A2, SLC29A3, SLC29A4
SLC5A7, SLC6A1, SLC6A11, SLC6A12, SLC6A13, SLC6A2, SLC6A3, SLC6A4, SLC6A5, SLC6A6, SLC6A8, SLC6A9, SLITRK1, SLITRK2, SLITRK3, SLITRK4, SLITRK5, SLITRK6, SPN, TAX1BP3, TENM1, TENM2, TENM3, TENM4, TGFA, TGFB3, THBS1, THY1, TIGIT, TNF, TNFSF10, TNFSF12, TNFSF13B, TNFSF14, TNFSF15, TNFSF18, TNFSF4, TNFSF8, TNFSF9, TULP1, TYROBP, ULBP2, ULBP3, VCAM1

Category: cell surface ligand